LtbR regulon
Mycobacterium avium 104, RegPrecise 3

Biological process: Leucine biosynthesis
Regulator family: IclR
Regulator locus tag: MAV_3839
Regulog: LtbR - Mycobacteriaceae
Regulator type: Transcription factor
Regulation mode: repressor
Size: 3 genes in 2 operons
Method: comparative genomics reconstruction; positions are relative to the first gene's start codon

Regulated operons:
- leuC-leuD. Sites: TGTCTCACAAGGAGATACT at -94 (score 4.9); CGTCTCGCATTATGAGATC at -73 (score 5.3). Genes: leuC (MAV_3838): 3-isopropylmalate dehydratase large subunit (EC 4.2.1.33); leuD (MAV_3837): 3-isopropylmalate dehydratase small subunit (EC 4.2.1.33).
- ltbR. Sites: GATCTCATAATGCGAGACG at -71 (score 5.3); AGTATCTCCTTGTGAGACA at -50 (score 4.9). Genes: ltbR (MAV_3839): Leucine and tryptophan biosynthesis transcriptional regulator LtbR, IclR family.
